# Succinic Semialdehyde Dehydrogenase Deficiency (SMP0000567, PW000543)

Organism: Homo sapiens
Category: Metabolite Pathway / Disease

## Summary
Succinic Semialdehyde Dehydrogenase (SSADH) deficiency is a rare autosomal recessive inherited disorder affecting the metabolism of γ-aminobutyric acid (GABA). With reduced GABA activity, oxidation of succinic semialdehyde (SSA) to succinic acid is impaired causing a build up of SSA and ultimately it’s downstream metabolite γ-hydroxybutyric acid (GHB). Symptoms of SSADH deficiency are primarily neuropsychiatric including developmental delays, hypotonia, expressive language impairment, seizures, difficulty coordinating movements (ataxia), decreased reflexes (hyporeflexia), and other behavioral issues. Patients with SSADH deficiency have elevated levels of GHB in urine, however this method is not a definitive diagnosis due to the potential volatilization of acidified urine and the use of GHB as a drug. Instead SSADH can be confirmed suing enzyme analysis in leukocytes and molecular genetic analysis of the Aldh5a1 gene at chromosome 6p22.

## Reactions and transport
1. NAD + 2 Water + 1-Pyrroline-5-carboxylic acid <=> L-Glutamic acid + NADH; enzyme: Delta-1-pyrroline-5-carboxylate dehydrogenase, mitochondrial (ALDH4A1); EC 1.2.1.88; in Mitochondrion
2. Adenosine triphosphate + L-Glutamic acid + Ammonia => L-Glutamine + Adenosine diphosphate + Phosphate; enzyme: Glutamine synthetase (GLUL); EC 6.3.1.2; in Cytoplasm
3. L-Glutamine + Water => L-Glutamic acid + Ammonia; enzyme: Glutaminase liver isoform, mitochondrial (GLS2); EC 3.5.1.2; in Mitochondrion
4. L-Glutamic acid + NAD + Water => Ammonia + Oxoglutaric acid + NADH; enzyme: Glutamate dehydrogenase 1, mitochondrial (GLUD1); EC 1.4.1.3; in Mitochondrion
5. L-Alanine + Oxoglutaric acid <=> Pyruvic acid + L-Glutamic acid; enzyme: Alanine aminotransferase 1 (GPT); EC 2.6.1.2; in Cytoplasm
6. 5-Phosphoribosylamine + L-Glutamic acid + Pyrophosphate <=> Water + Phosphoribosyl pyrophosphate + L-Glutamine; enzyme: Amidophosphoribosyltransferase (PPAT); EC 2.4.2.14; in Cytoplasm
7. L-Glutamine + Fructose 6-phosphate => Glucosamine 6-phosphate + L-Glutamic acid; enzyme: Glutamine--fructose-6-phosphate aminotransferase (GFPT1); EC 2.6.1.16; in Cytoplasm
8. Acetyl-CoA + Glucosamine 6-phosphate => N-Acetyl-D-Glucosamine 6-Phosphate + Coenzyme A; enzyme: Glucosamine 6-phosphate N-acetyltransferase (GNPNAT1); EC 2.3.1.4; in Cell Membrane
9. L-Glutamic acid => Carbon dioxide + γ-Aminobutyric acid; enzyme: Glutamate decarboxylase 1 (GAD1); EC 4.1.1.15; in Cytoplasm
10. Oxoglutaric acid + γ-Aminobutyric acid <=> L-Glutamic acid + Succinic acid semialdehyde; enzyme: 4-aminobutyrate aminotransferase, mitochondrial (ABAT); in Cytoplasm
11. NAD + Water + Succinic acid semialdehyde => Succinic acid + Hydrogen Ion + NADH; enzyme: Succinate-semialdehyde dehydrogenase, mitochondrial (ALDH5A1); EC 1.2.1.24; in Mitochondrion
12. L-Cysteine + Adenosine triphosphate + L-Glutamic acid => Adenosine diphosphate ribose + γ-Glutamylcysteine + Phosphate; enzyme: Glutamate--cysteine ligase (GCLM, GCLC); EC 6.3.2.2; in Cytoplasm
13. 3 N-Acetyl-D-Glucosamine 6-Phosphate + 3 Adenosine diphosphate ribose => 3 Adenosine triphosphate + 3 Chitin; enzyme: N-acetyl-D-glucosamine kinase (NAGK); EC 2.7.1.59; in Cytoplasm
14. Glycine + Adenosine triphosphate + γ-Glutamylcysteine => Glutathione + Adenosine diphosphate + Phosphate; enzyme: Glutathione synthetase (GSS); EC 6.3.2.3; in Cytoplasm
15. Water + 2 Adenosine triphosphate + L-Glutamine + Carbonic acid => Carbamoyl phosphate + L-Glutamic acid + 2 Adenosine diphosphate + Phosphoric acid; enzyme: CAD protein (CAD); in Cytoplasm
16. tRNA(Gln) + L-Glutamine + Adenosine triphosphate => L-Glutaminyl-tRNA(Gln) + Adenosine monophosphate + Pyrophosphate; enzyme: Glutamine--tRNA ligase (QARS1); EC 6.1.1.18
17. Water + Nicotinic acid adenine dinucleotide + Adenosine triphosphate + L-Glutamine => Adenosine monophosphate + L-Glutamic acid + NAD + Pyrophosphate; in Cytoplasm
18. Water + Adenosine triphosphate + L-Glutamine + Xanthylic acid => Adenosine monophosphate + Guanosine monophosphate + L-Glutamic acid + Pyrophosphate; enzyme: GMP synthase [glutamine-hydrolyzing] (GMPS); EC 6.3.5.2; in Cytoplasm
19. L-Aspartic acid + Oxoglutaric acid <=> L-Glutamic acid + Oxalacetic acid; enzyme: Aspartate aminotransferase, mitochondrial (GOT2); in Cytoplasm
20. Oxoglutaric acid + Adenosine triphosphate + tRNA(Glu) => Adenosine monophosphate + L-Glutamyl-tRNA(Glu) + Pyrophosphate; enzyme: Probable glutamate--tRNA ligase, mitochondrial (EARS2); EC 6.1.1.17; in Cytoplasm
21. Oxidized glutathione + NADPH <=> 2 Glutathione + NADP; enzyme: Glutathione reductase, mitochondrial (GSR); EC 1.8.1.7; in Mitochondrion
22. Carbon dioxide + 2 Adenosine triphosphate + Ammonia + Water => Carbamoyl phosphate + Phosphoric acid + 2 Adenosine diphosphate; enzyme: Carbamoyl-phosphate synthase [ammonia], mitochondrial (CPS1); EC 6.3.4.16; in Mitochondrion

## Linked pathways
Histidine Metabolism (SMP0000044) via L-Glutamic acid; Pyrimidine Metabolism (SMP0000046) via Carbamoyl phosphate; Purine Metabolism (SMP0000050) via 5-Phosphoribosylamine; Urea Cycle (SMP0000059) via L-Glutamic acid; Glutathione Metabolism (SMP0000015) via L-Glutamic acid; Arginine and Proline Metabolism (SMP0000020) via 1-Pyrroline-5-carboxylic acid, γ-Aminobutyric acid

## Proteins
Aspartate aminotransferase, mitochondrial (GOT2, P00505); Delta-1-pyrroline-5-carboxylate dehydrogenase, mitochondrial (ALDH4A1, P30038); Carbamoyl-phosphate synthase [ammonia], mitochondrial (CPS1, P31327); Succinate-semialdehyde dehydrogenase, mitochondrial (ALDH5A1, P51649); 4-aminobutyrate aminotransferase, mitochondrial (ABAT, P80404); Glutamate--cysteine ligase regulatory subunit (GCLM, P48507); Glutamate--cysteine ligase catalytic subunit (GCLC, P48506); Glutamine--tRNA ligase (QARS1, P47897); Glutamate decarboxylase 1 (GAD1, Q99259); Alanine aminotransferase 1 (GPT, P24298); Amidophosphoribosyltransferase (PPAT, Q06203); GMP synthase [glutamine-hydrolyzing] (GMPS, P49915); Glutamine--fructose-6-phosphate aminotransferase [isomerizing] 1 (GFPT1, Q06210); Probable glutamate--tRNA ligase, mitochondrial (EARS2, Q5JPH6); Glutamine synthetase (GLUL, A8YXX4); Glutaminase liver isoform, mitochondrial (GLS2, Q9UI32); Glutamate dehydrogenase 1, mitochondrial (GLUD1, P00367); N-acetyl-D-glucosamine kinase (NAGK, Q9UJ70); Glutathione synthetase (GSS, P48637); CAD protein (CAD, P27708); Glucosamine 6-phosphate N-acetyltransferase (GNPNAT1, Q96EK6); Glutathione reductase, mitochondrial (GSR, P00390)

## Metabolites
1-Pyrroline-5-carboxylic acid; 5-Phosphoribosylamine; Acetyl-CoA; Adenosine diphosphate; Adenosine diphosphate ribose; Adenosine monophosphate; Adenosine triphosphate; Ammonia; Carbamoyl phosphate; Carbon dioxide; Carbonic acid; Chitin; Coenzyme A; Fructose 6-phosphate; Glucosamine 6-phosphate; Glutathione; Glycine; Guanosine monophosphate; Hydrogen Ion; L-Alanine; L-Aspartic acid; L-Cysteine; L-Glutamic acid; L-Glutamine; N-Acetyl-D-Glucosamine 6-Phosphate; NAD; NADH; NADP; NADPH; Nicotinic acid adenine dinucleotide; Oxalacetic acid; Oxidized glutathione; Oxoglutaric acid; Phosphate; Phosphoribosyl pyrophosphate; Phosphoric acid; Pyrophosphate; Pyruvic acid; Succinic acid; Succinic acid semialdehyde; Water; Xanthylic acid; γ-Aminobutyric acid; γ-Glutamylcysteine

## References
PMID 9553943, PMID 18622364, PMID 26635200, PMID 11181995